2,3-Dihydroxy-2,3-dihydrobenzoate (cpd02566) in ModelSEED biochemistry

formula C7H7O4, charge -1, mass 155.0; SMILES O=C([O-])C1=CC=C[C@H](O)[C@H]1O; InChIKey INCSWYKICIYAHB-WDSKDSINSA-M

Synonyms: (2S,3S)-2,3-dihydroxy-2,3-dihydrobenzoate; (2S,3S)-2,3-Dihydro-2,3-dihydroxybenzoate; (2S,3S)-2,3-Dihydroxy-2,3-dihydroxybenzoate; (5S,6S)-5,6-dihydroxycyclohexa-1,3-diene-1-carboxylate

KEGG C04171; MetaCyc DIHYDRO-DIOH-BENZOATE; ChEBI 58764; BiGG 23ddhb

Formed in:
- H2O + Isochorismate => Pyruvate + 2,3-Dihydroxy-2,3-dihydrobenzoate (rxn02177, EC 3.3.2.1)
Consumed in:
- NAD + 2,3-Dihydroxy-2,3-dihydrobenzoate => NADH + H+ + 2,3-Dihydroxybenzoate (rxn01094, EC 1.3.1.28)